Pathway: L-isoleucine biosynthesis
Organism: Streptomyces griseus subsp. griseus (strain JCM 4626 / CBS 651.72 / NBRC 13350 / KCC S-0626 / ISP 5235)

Class: Amino-acid biosynthesis

Sub-pathway: L-isoleucine from 2-oxobutanoate
Step 2 of 4: Ketol-acid reductoisomerase (NADP(+)), gene ilvC (SGR_1998), UniProt B1VZ72, EC 1.1.1.86
  (2R)-2,3-dihydroxy-3-methylbutanoate + NADP(+) = (2S)-2-acetolactate + NADPH + H(+) [RHEA:22068]
  (2R,3R)-2,3-dihydroxy-3-methylpentanoate + NADP(+) = (S)-2-ethyl-2-hydroxy-3-oxobutanoate + NADPH + H(+) [RHEA:13493]
  Cofactors: Mg(2+)
  Evidence for the pathway: by sequence model
Step 3 of 4: Dihydroxy-acid dehydratase, gene ilvD (SGR_4135), UniProt B1VSL0, EC 4.2.1.9
  (2R)-2,3-dihydroxy-3-methylbutanoate => 3-methyl-2-oxobutanoate + H2O [RHEA:24809]
  (2R,3R)-2,3-dihydroxy-3-methylpentanoate => (S)-3-methyl-2-oxopentanoate + H2O [RHEA:27694]
  Cofactors: [2Fe-2S] cluster, Mg(2+)
  Evidence for the pathway: by sequence model
